Acetoin production from lignocellulosic biomass hydrolysates with a modular metabolic engineering system in Bacillus subtilis
Acetoin production from lignocellulosic biomass hydrolysates with a modular metabolic engineering system in Bacillus subtilis. Qiang Wang, et al. Biotechnol Biofuels Bioprod. 2022;15:87. PMC9400278, F1

Biotechnological strategies for acetoin production by B. subtilis. This work blocked spore formation at different stages and mitigated autolysis in strains by regulating genes for peptidoglycan hydrolase and cell cannibalism. Subsequently, NADH/NAD+ was regulated by the redox global regulator Rex to optimize the allocation of carbon flux levels, followed by blocking the main pathway of lactate, succinate, and 2,3-butanediol production. Finally, the population cell density-induced promoter enhances the enhancement of α-acetolactate synthase and α-acetolactate decarboxylase. Bold arrows indicate overexpressed genes in this study, and red crosses indicate disrupted genes
